Pathway figure: Cyy260, a novel small molecule inhibitor, suppresses non-small cell lung cancer cell growth via JAK2/STAT3 pathway
Paper: Cyy260, a novel small molecule inhibitor, suppresses non-small cell lung cancer cell growth via JAK2/STAT3 pathway. Yan Zhuang, et al. Am J Cancer Res. 2021;11(9):4241-4258. PMC8493399, F8
Possible Homo sapiens genes, matched automatically to the figure's text: CASP3, BAX, MTOR, JAK2, STAT3
Possible Mus musculus genes, matched automatically to the figure's text: Bax, Mtor, Jak2, Stat3

Caption: Schematic diagram of anti-tumor mechanism of Cyy260.
